N-acetylhistidine
Rattus norvegicus, Comparative Toxicogenomics Database, MeSH C023495

Effects on cell and tissue processes:
- [acetosulfame affects metabolic process] which results in increased abundance of N-acetylhistidine, in Feces (PMID 35588986)
